Curated chemical-gene interactions, Comparative Toxicogenomics Database
Organism: Homo sapiens

Interactions in context:
- the compound inhibits the reaction [IYD protein results in increased metabolism of Monoiodotyrosine] (PMID 33352258)

Effects on cell and tissue processes:
- the compound affects plasma membrane organization, in Caco-2 Cells (PMID 34417632)
- [fluroxypyr methylheptyl ester co-treated with polyethoxylated castor oil co-treated with the compound co-treated with naphtha] affects plasma membrane organization, in Caco-2 Cells (PMID 34417632)
- the compound inhibits the reaction [Verapamil results in increased positive regulation of ATP-dependent activity], in Caco-2 Cells (PMID 34417632)
- the compound results in increased positive regulation of cell death, in Caco-2 Cells (PMID 34417632)
- [fluroxypyr methylheptyl ester co-treated with polyethoxylated castor oil co-treated with the compound co-treated with naphtha] results in increased positive regulation of cell death, in Caco-2 Cells (PMID 34417632)
- [fluroxypyr methylheptyl ester co-treated with polyethoxylated castor oil co-treated with the compound] results in increased positive regulation of cell death, in Caco-2 Cells (PMID 34417632)
- [polyethoxylated castor oil co-treated with the compound] affects the reaction [fluroxypyr methylheptyl ester results in increased transepithelial transport], in Caco-2 Cells (PMID 34417632)
- [polyethoxylated castor oil co-treated with the compound] affects the reaction [[fluroxypyr methylheptyl ester results in increased transepithelial transport] which results in increased secretion of 4,5-amino-3,5-dichloro-6-fluoro-2-pyridinyloxyacetic acid], in Caco-2 Cells (PMID 34417632)
- [polyethoxylated castor oil co-treated with the compound] affects the reaction [[fluroxypyr methylheptyl ester results in increased transepithelial transport] which results in increased secretion of fluroxypyr methylheptyl ester], in Caco-2 Cells (PMID 34417632)

Compound: dodecylbenzenesulfonic acid (MeSH C001114)
